Cyp3a16, cytochrome P450, family 3, subfamily a, polypeptide 16 (Mus musculus)
============================================================

Lipid-related gene in the LIPID MAPS Proteome Database (LMP002661). Gene ID 13114. UniProt Q2KHL4.

Synonyms: -
Map Location: 5 G2 5 85.17 cM
Similarity: Belongs to the cytochrome P450 family.
GO function: heme binding (IEA); iron ion binding (IEA); oxidoreductase activity, acting on paired donors, with incorporation or reduction of molecular oxygen, reduced flavin or flavoprotein as one donor, and incorporation of one atom of oxygen (IEA)
Domains: Cytochrome P450; Cytochrome P450, conserved site; Cytochrome P450, E-class, CYP3A; Cytochrome P450, E-class, group II